Candidate Homo sapiens genes, from OCR of the figure and alias matching: SRM, SMS, OAT, ASNS

Caption: A Polyamine pathway and B Cadaverine pathway. The metabolites highlighted in bold have been targeted and detected in this study. l-Ornithine, l-Glutamine and l-Aspartate are all significantly increased in the iPD cohort (arrows and text written in green). ARG arginase, ODC ornithine decarboxylase, SRM spermidine synthase, PAO polyamine oxidases, SMS spermine synthase, SPMO spermidine oxidase, SSAT1 and 2 diamine acetyltransferase 1 and 2, APAO acetylated polyamine oxidase, LDC lysine decarboxylase, OAT ornithine aminotransferase, ALDH4A1 delta-1-pyrroline-5-carboxylate dehydrogenase), ASNS asparagine synthetase [glutamine-hydrolysing]).
Paper: A six-metabolite panel as potential blood-based biomarkers for Parkinson’s disease. Stephan Klatt, et al. NPJ Parkinsons Dis. 2021;7:94. PMC8516864, F2
Pathway figure: Polyamine pathway and Cadaverine pathway
